Riboflavin biosynthesis in Actinobacillus pleuropneumoniae serotype 7 (strain AP76)

Class: Cofactor biosynthesis

Sub-pathway: 2-hydroxy-3-oxobutyl phosphate from D-ribulose 5-phosphate
Step 1 of 1: Riboflavin biosynthesis protein RibBA, gene ribBA (APP7_0408), UniProt B3H0P8, EC 4.1.99.12, 3.5.4.25
  D-ribulose 5-phosphate = (2S)-2-hydroxy-3-oxobutyl phosphate + formate + H(+) [RHEA:18457]
  GTP + 4 H2O = 2,5-diamino-6-hydroxy-4-(5-phosphoribosylamino)-pyrimidine + formate + 2 phosphate + 3 H(+) [RHEA:23704]
  Cofactors: Mg(2+), Mn(2+), Zn(2+)
  Evidence for the pathway: by sequence model

Sub-pathway: 5-amino-6-(D-ribitylamino)uracil from GTP
Step 1 of 4: Riboflavin biosynthesis protein RibBA, gene ribBA (APP7_0408), UniProt B3H0P8, EC 4.1.99.12, 3.5.4.25
  D-ribulose 5-phosphate = (2S)-2-hydroxy-3-oxobutyl phosphate + formate + H(+) [RHEA:18457]
  GTP + 4 H2O = 2,5-diamino-6-hydroxy-4-(5-phosphoribosylamino)-pyrimidine + formate + 2 phosphate + 3 H(+) [RHEA:23704]
  Cofactors: Mg(2+), Mn(2+), Zn(2+)
  Evidence for the pathway: by sequence model

Sub-pathway: riboflavin from 2-hydroxy-3-oxobutyl phosphate and 5-amino-6-(D-ribitylamino)uracil
Step 1 of 2: 6,7-dimethyl-8-ribityllumazine synthase, gene ribH (APP7_0409), UniProt B3H0P9, EC 2.5.1.78
  (2S)-2-hydroxy-3-oxobutyl phosphate + 5-amino-6-(D-ribitylamino)uracil = 6,7-dimethyl-8-(1-D-ribityl)lumazine + phosphate + 2 H2O + H(+) [RHEA:26152]
  Function: Catalyzes the formation of 6,7-dimethyl-8-ribityllumazine by condensation of 5-amino-6-(D-ribitylamino)uracil with 3,4-dihydroxy-2-butanone 4-phosphate. This is the penultimate step in the biosynthesis of riboflavin.
  Evidence for the pathway: by sequence model
